MNXR133285: glutamate--cysteine ligase

Reaction: ATP + L-isoleucine + L-glutamate = ADP + L-gamma-Glutamyl-L-isoleucine + phosphate
Mass and charge balanced.
Compounds:
- ATP (MNXM3; chebi:30616), C10H12N5O13P3, charge -4, SMILES NC1=NC=NC2=C1N=CN2[C@@H]1O[C@H](COP(=O)([O-])OP(=O)([O-])OP(=O)([O-])[O-])[C@@H](O)[C@H]1O
- L-isoleucine (MNXM728337; chebi:58045), C6H13NO2, charge 0, SMILES CC[C@H](C)[C@H]([NH3+])C(=O)[O-]
- L-glutamate (MNXM741173; chebi:29985), C5H8NO4, charge -1, SMILES [NH3+][C@@H](CCC(=O)[O-])C(=O)[O-]
- ADP (MNXM40333; chebi:456216), C10H12N5O10P2, charge -3, SMILES NC1=NC=NC2=C1N=CN2[C@@H]1O[C@H](COP(=O)([O-])OP(=O)([O-])[O-])[C@@H](O)[C@H]1O
- L-gamma-Glutamyl-L-isoleucine (MNXM726303; sabiorkM:21280), C11H20N2O5, charge 0, SMILES CCC(C)C(N=C(O)CCC(N)C(=O)O)C(=O)O
- phosphate (MNXM9; chebi:43474), HO4P, charge -2, SMILES [H]OP(=O)([O-])[O-]
EC numbers: 6.3.2.2 (glutamate--cysteine ligase)

The same reaction in each source database:
- SABIO-RK 7211: ATP + L-Isoleucine + L-Glutamate = ADP + Phosphate + L-gamma-Glutamyl-L-isoleucine
